Comparative visualization of central metabolism as determined by metabolic profiling of trichomes, basal and pavement cells collected by micro sampling
Metabolic profiling of Arabidopsis thaliana epidermal cells. Berit Ebert, et al. J Exp Bot. 2010 Mar;61(5):1321-1335. PMC2837255, F5

Comparative visualization of central metabolism as determined by metabolic profiling of trichomes, basal and pavement cells collected by micro sampling. The pathway connectivity and bar diagram visualisation of relative metabolite pool sizes (cf. ) was performed using the software package VANTED (). Empty squares indicate relevant central metabolites which were not detectable by GC-MS based profiling of single cell types. From left to right: trichomes, red; basal cells, blue; pavement cells, green.
